# Polyamine biosynthesis
Organism: Homo sapiens
Source: UniProt keyword, keyword

Members (9):
- AMD1, AZIN1, AZIN2, OAZ1, OAZ2, OAZ3, ODC1, SMS, SRM